4-keto-2-pentenal (cpd34292) in ModelSEED biochemistry

formula C5H6O2, charge 0, mass 98.101; SMILES CC(=O)/C=C/C=O; InChIKey GBLMMVFQENXAFZ-NSCUHMNNSA-N

Synonyms: 4-oxo-2-pentenal

MetaCyc CPD-21221

Formed in:
- H2O + Damaged-DNA-Pyrimidine <=> 5-Phospho-terminated-DNAs + 4-keto-2-pentenal + 3-Prime-Phosphate-Terminated-DNAs + Modified-Bases (rxn57315)
- H2O + DNA-With-GO <=> 2 H+ + 8-Oxoguanine + 5-Phospho-terminated-DNAs + 4-keto-2-pentenal + 3-Prime-Phosphate-Terminated-DNAs (rxn59861)
- H2O + a purine base lesion in DNA <=> 5-Phospho-terminated-DNAs + 4-keto-2-pentenal + 3-Prime-Phosphate-Terminated-DNAs + Modified-Bases (rxn60413)
- H2O + DNA-containing-diamino-hydro-formamidops <=> 2 H+ + 2,6-Diamino-4-hydroxy-5-(N-methyl)formamidopyrimidine + 5-Phospho-terminated-DNAs + 4-keto-2-pentenal + 3-Prime-Phosphate-Terminated-DNAs (rxn60515)